Caption: Mechanistic pathways of p73-mediated ferroptosis involving SLC7A11 and betaine. p73 suppresses the transcriptional expression of SLC7A11 and reduces intracellular levels of betaine, a metabolite known to inhibit ROS accumulation. Arrowheads represent activation; blunt ends represent inhibition
Paper: Metabolomic Analysis Identifies Betaine as a Key Mediator of TAp73α-Induced Ferroptosis in Ovarian Granulosa Cells. Liping Mei, et al. Int J Mol Sci. 2025 Jul;26(13). PMC12250254, F8
Pathway figure: Mechanistic pathways of p73-mediated ferroptosis involving SLC7A11 and betaine
